Relations of Homo sapiens HAT1 in Comparative Toxicogenomics Database, through Pathway Commons
This database curates links between chemicals and genes. Its gene-to-gene pairs are inferred by rule, often only because both genes are linked to the same chemical, so the cited papers may not show a direct effect.

HAT1 has its expression controlled by INS [PMID 28628672].
HAT1 has its state changed by AQP7 [PMID 11972053, 32406909]; AQP9 [PMID 11972053, 19341753, 32406909]; AS3MT [PMID 28537708, 32406909]; CTSL [PMID 23968587, 32406909]; GSTO1 [PMID 16930657, 32406909]; OGA; PNP [PMID 12928150, 19248796, 32406909]; SLCO1B1 [PMID 16479312, 32406909].
HAT1 is affected by 17beta-estradiol [PMID 22952798, 32145629]; 2,2',4,4'-Tetrabromodiphenyl ether [PMID 31675489]; 2,4,6-tribromophenol [PMID 31675489]; 2-(2-amino-3-methoxyphenyl)chromen-4-one [PMID 21165570]; 2-methylcholine [PMID 21179406]; 3,3',5,5'-tetrabromobisphenol A [PMID 31675489]; 3-isobutyl-1-methyl-7H-xanthine [PMID 28628672]; 4,4'-sulfonyldiphenol [PMID 28628672]; Arsenic [PMID 21291286]; Arsenic Trioxide [PMID 25419056]; CGP 52608 [PMID 28238834]; Cuprizon [PMID 34122009]; FR900359 [PMID 37730182]; Gold [PMID 25523186]; acrylamide [PMID 32763439]; aflatoxin M1 [PMID 30928695]; all-trans-retinoic acid [PMID 16054129, 33167477]; anthra[1,9-cd]pyrazol-6(2H)-one [PMID 21165570]; aristolochic acid A [PMID 33212167]; arsenite(3-) [PMID 32406909]; benzatropine [PMID 34122009]; berberine [PMID 27311644]; bisphenol A [PMID 21786754, 25181051, 26063408, 28765096, 29275510, 30816183 and 7 more]; bisphenol F [PMID 28628672]; cannabidiol [PMID 34122009].
HAT1 is affected by carbamazepine [PMID 24752500]; cisplatin [PMID 27392435, 27594783, 35279909]; clozapine [PMID 34122009]; cobalt dichloride [PMID 19376846]; coumestrol [PMID 19167446]; cyclosporin A [PMID 25562108]; decabromodiphenyl ether [PMID 31675489]; dexamethasone [PMID 28628672]; diclofenac [PMID 24752500]; dicrotophos [PMID 28302478]; enzyme inhibitor [PMID 23301498]; hydrogen peroxide [PMID 27655674]; indometacin [PMID 28628672]; ivermectin [PMID 32959892]; manganese(II) chloride [PMID 29155171]; paracetamol [PMID 22230336]; perfluorooctane-1-sulfonic acid [PMID 27153767]; phenobarbital [PMID 19159669, 23091169]; picoxystrobin [PMID 33512557]; piroxicam [PMID 21858171]; quercetin [PMID 21165570]; rotenone [PMID 33512557]; sodium arsenite [PMID 19822182, 22952798, 28595984, 34032870]; thimerosal [PMID 27188386]; troglitazone [PMID 19140230].
HAT1 is affected by valproic acid [PMID 23179753, 25979313, 29154799]; vorinostat [PMID 27188386]; zearalenone [PMID 32119988].
HAT1 is in a complex with G3BP1; RORA.